ModelSEED biochemistry: compounds

isopropyl 4-chloro-3-hydroxybutanoate (cpd46488): formula C7H13ClO3, charge 0, mass 180.631; SMILES CC(C)OC(=O)CC(O)CCl; InChIKey BZXNYWHUGJDAFS-UHFFFAOYSA-N; synonyms propan-2-yl 4-chloro-3-hydroxybutanoate; MetaCyc CPD-23556
modified lipopolysaccharide (Brucella abortus) (cpd46489): formula C231H412N18O108P3R, charge 0; SMILES *O[C@@H]1[C@@H](O[C@@H]2[C@@H](O[C@@H]3[C@@H](O[C@@H]4[C@@H](O[C@@H]5[C@@H](O[C@@H]6[C@@H](O[C@@H]7[C@@H](O[C@@H]8[C@H](O)[C@@H](O[C@@H]9[C@H](O)[C@@H](O[C@H]%10[C@H](O)[C@@H](C)O[C@@H](O[C@H]%11[C@H](O)[C@@H](O)[C@H](O[C@@H]%12C[C@](O[C@@H]%13C[C@](OC[C@H]%14O[C@@H](OC[C@H]%15O[C@H](OP(=O)([O-])OP(=O)([O-])OCC[NH3+])[C@H](NC(=O)C[C@H](O)CCCCCCCCCCC[NH2+]CC)[C@@H](NC(=O)C[C@@H](CCCCCCCCCCCCC)OC(=O)CCCCCCCCCCC)[C@@H]%15O)[C@H](NC(=O)C[C@H](O)CCCCCCCCCCCCCCCCC)[C@@H](NC(=O)C[C@@H](CCCCCCCCCCCCC)OC(=O)CCCCCCCCCCCCCCC)[C@@H]%14OP(=O)([O-])[O-])(C(=O)[O-])O[C@H]([C@H](O)CO)[C@@H]%13O[C@@H]%13O[C@H](CO)[C@@H](O)[C@H](O[C@@H]%14O[C@H](CO[C@@H]%15O[C@H](CO)[C@@H](O)[C@H](O)[C@H]%15[NH3+])[C@@H](O[C@@H]%15O[C@H](CO[C@@H]%16O[C@H](CO)[C@@H](O)[C@H](O)[C@H]%16[NH3+])[C@@H](O)[C@H](O)[C@H]%15[NH3+])[C@H](O)[C@H]%14[NH3+])[C@@H]%13O)(C(=O)[O-])O[C@H]([C@H](O)CO)[C@@H]%12O)O[C@@H]%11CO)[C@@H]%10NC(C)=O)O[C@H](CO)[C@H]9O)O[C@H](CO)[C@H]8O)O[C@H](C)[C@@H](NC=O)[C@@H]7O)O[C@H](C)[C@@H](NC=O)[C@@H]6O)O[C@H](C)[C@@H](NC=O)[C@@H]5O)O[C@H](C)[C@@H](NC=O)[C@@H]4O)O[C@H](C)[C@@H](NC=O)[C@@H]3O)O[C@H](C)[C@@H](NC=O)[C@@H]2O)O[C@H](C)[C@@H](NC=O)[C@@H]1O; MetaCyc CPD-24743
2-methylpropyl 3-hydroxy-2-methylbutanoate (cpd46490): formula C9H18O3, charge 0, mass 174.239; SMILES CC(C)COC(=O)C(C)C(C)O; InChIKey AYLKXZOMVGEAAC-UHFFFAOYSA-N; MetaCyc CPD-23610
3-pentadecanol (cpd46491): formula C15H32O, charge 0, mass 228.417; SMILES CCCCCCCCCCCCC(O)CC; InChIKey WVZVEGVDRAOXNT-UHFFFAOYSA-N; synonyms 3-hydroxypentadecane; pentadeca-3-ol; MetaCyc CPD-23550
3-methyl-4-hydroxy-2-pentanone (cpd46492): formula C6H12O2, charge 0, mass 116.16; SMILES CC(=O)C(C)C(C)O; InChIKey ZXZUCILLTLHIBZ-UHFFFAOYSA-N; synonyms 4-hydroxy-3-methylpentan-2-one; MetaCyc CPD-23604
17alpha-hydroxy-withaferin A (cpd46494): formula C28H38O7, charge 0, mass 486.604; SMILES CC1=C(CO)C(=O)O[C@@H]([C@@H](C)[C@@]2(O)CC[C@H]3[C@@H]4C[C@H]5O[C@]56[C@@H](O)C=CC(=O)[C@]6(C)[C@H]4CC[C@@]32C)C1; InChIKey HLZVPWRVYKJCMY-ZHLLBWASSA-N; synonyms 4beta,17alpha,27-trihydroxy-1-oxo-5beta,6beta-epoxywitha-2,24-dienolide; MetaCyc CPD-24471; reaction: UDP-glucose + 17alpha-hydroxy-withaferin A <=> UDP + H+ + 17alpha-hydroxy-sitoindoside IX (rxn60063)
rhodiocyanoside A (cpd46495): formula C11H17NO6, charge 0, mass 259.258; SMILES C/C(C#N)=C/CO[C@@H]1O[C@H](CO)[C@@H](O)[C@H](O)[C@H]1O; InChIKey ZMELGIPFIBWPHX-GMLQCYRESA-N; synonyms (2Z)-4-(beta-D-glucopyranosyloxy)-2-methylbut-2-enenitrile; MetaCyc CPD-21983
2-deoxy-D-sorbitol (cpd46497): formula C6H14O5, charge 0, mass 166.174; SMILES OCC[C@@H](O)[C@H](O)[C@H](O)CO; InChIKey LWWIYCLYWKAKRR-PBXRRBTRSA-N; MetaCyc CPD-22839
3'-keto-maltitol (cpd46498): formula C12H22O11, charge 0, mass 342.299; SMILES O=C1[C@@H](O)[C@@H](O[C@@H]([C@H](O)[C@@H](O)CO)[C@H](O)CO)O[C@H](CO)[C@H]1O; InChIKey QBIPQLVCVNFFHC-JBBVONCUSA-N; synonyms 3-dehydro-alpha-D-glucopyranosyl-(1->4)-D-glucitol; 4-O-3-dehydro-alpha-D-glucopyranosyl-D-glucitol; MetaCyc CPD-25265; reaction: Acceptor + 4-O-alpha-D-glucopyranosyl-D-glucitol <=> Donor-H2 + 3'-keto-maltitol (rxn59958)
2-menthene (cpd46500): formula C10H18, charge 0, mass 138.252; SMILES CC(C)[C@@H]1C=C[C@H](C)CC1; InChIKey WHNGPXQYYRWQAS-VHSXEESVSA-N; synonyms (3R,6R)-3-methyl-6-(propan-2-yl)cyclohex-1-ene; MetaCyc CPD-23212
carane (cpd46501): formula C10H18, charge 0, mass 138.252; SMILES CC1CCC2C(C1)C2(C)C; InChIKey BWRHOYDPVJPXMF-UHFFFAOYSA-N; synonyms 3,7,7-trimethylbicyclo[4.1.0]heptane; MetaCyc CPD-23215
dihydromyrcene (cpd46502): formula C10H18, charge 0, mass 138.252; SMILES C=CC(C)CCC=C(C)C; InChIKey FUDNBFMOXDUIIE-UHFFFAOYSA-N; synonyms 3,7-dimethylocta-1,6-diene; MetaCyc CPD-23211
acetaldehyde oxime (cpd46505): formula C2H5NO, charge 0, mass 59.068; SMILES C/C=N/O; InChIKey FZENGILVLUJGJX-NSCUHMNNSA-N; synonyms acetaldoxime; aldoxime; ethanal oxime; ethylidenehydroxylamine; MetaCyc CPD-25870
N-acetyl-beta-D-mannosaminuronate (cpd46506): formula C8H12NO7, charge -1, mass 234.185; SMILES CC(=O)N[C@H]1[C@@H](O)[C@H](O)[C@@H](C(=O)[O-])O[C@H]1O; InChIKey KSOXQRPSZKLEOR-YMPULBMMSA-M; synonyms beta-ManNAcA; MetaCyc CPD-23559
butanal oxime (cpd46507): formula C4H9NO, charge 0, mass 87.121; SMILES CCCC=NO; InChIKey KGGVGTQEGGOZRN-UHFFFAOYSA-N; synonyms N-butylidenehydroxylamine; butyraldehyde oxime; butyraldoxime; n-butyraldehyde oxime; n-butyraldoxime; MetaCyc CPD-25871
inulotetraose (cpd46508): formula C24H44O20, charge 0, mass 652.6; SMILES OCC[C@@H](O)[C@H](O)[C@H](CO)OC[C@@]1(OC[C@@]2(OC[C@@]3(O)O[C@H](CO)[C@@H](O)[C@@H]3O)O[C@H](CO)[C@@H](O)[C@@H]2O)O[C@H](CO)[C@@H](O)[C@@H]1O; InChIKey VHGAULDOGOYKMK-YDSBWMIISA-N; synonyms beta-D-fFru-(2->1)-beta-D-fFru-(2->1)-beta-D-Fru-(2->1)-D-Fru; MetaCyc CPD-24816
D-glycero-D-gulo-heptopyranose (cpd46509): formula C7H14O7, charge 0, mass 210.183; SMILES OC[C@@H](O)[C@H]1OC(O)[C@H](O)[C@H](O)[C@H]1O; InChIKey BGWQRWREUZVRGI-XJWWOKRRSA-N; synonyms D-glucoheptose; MetaCyc CPD-23007
beta-D-rhamnopyranose (cpd46512): formula C6H12O5, charge 0, mass 164.158; SMILES C[C@H]1O[C@@H](O)[C@@H](O)[C@@H](O)[C@@H]1O; InChIKey SHZGCJCMOBCMKK-RWOPYEJCSA-N; synonyms beta-D-rhamnose; MetaCyc CPD-25021
6-deoxy-D-allose (cpd46514): formula C6H12O5, charge 0, mass 164.158; SMILES C[C@H]1OC(O)[C@H](O)[C@H](O)[C@@H]1O; InChIKey SHZGCJCMOBCMKK-IVMDWMLBSA-N; synonyms D-allomethylose; MetaCyc CPD-22597
3-hydroxypropane-1-sulfonate (cpd46515): formula C3H7O4S, charge -1, mass 139.146; SMILES O=S(=O)([O-])CCCO; InChIKey WQPMYSHJKXVTME-UHFFFAOYSA-M; MetaCyc CPD-24088; reaction: NAD + 3-hydroxypropane-1-sulfonate <=> NADH + H+ + 3-sulfopropaldehyde (rxn58826)
aldicarb oxime (cpd46516): formula C5H11NOS, charge 0, mass 133.208; SMILES CSC(C)(C)/C=N/O; InChIKey ZFGMCJAXIZTVJA-GQCTYLIASA-N; synonyms (E)-N-[2-methyl-2-(methylsulfanyl)propylidene]hydroxylamine; MetaCyc CPD-24546; reaction: H2O + H+ + Aldicarb => CO2 + Methanamine + aldicarb oxime (rxn60670)
beta-L-glucopyranose (cpd46517): formula C6H12O6, charge 0, mass 180.157; SMILES OC[C@@H]1O[C@H](O)[C@@H](O)[C@H](O)[C@H]1O; InChIKey WQZGKKKJIJFFOK-QYESYBIKSA-N; synonyms beta-L-glucose; MetaCyc CPD-24994
N-methylglucamine (cpd46518): formula C7H18NO5, charge 1, mass 196.223; SMILES C[NH2+]C[C@H](O)[C@@H](O)[C@H](O)[C@H](O)CO; InChIKey MBBZMMPHUWSWHV-BDVNFPICSA-O; synonyms 1-deoxy-1-(methylamino)-D-glucitol; 1-deoxy-1-methylaminosorbitol; N-methyl-D-glucamine; MetaCyc CPD-24385
2,3-diamino-2,3-dideoxy-D-glucopyranose (cpd46519): formula C7H17N2O3, charge 1, mass 177.223; SMILES N[C@H]1[C@H](O)[C@@H](CO)CC(O)[C@@H]1[NH3+]; InChIKey XAQXKZNORJFKEJ-SYFPXZNOSA-O; synonyms 2,3-diamino-2,3-dideoxy-D-glucose; GlcN3N; MetaCyc CPD-24440
5-formylcytosine (cpd46520): formula C5H5N3O2, charge 0, mass 139.113; SMILES Nc1[nH]c(=O)ncc1C=O; InChIKey FHSISDGOVSHJRW-UHFFFAOYSA-N; MetaCyc CPD-25769; reaction: H2O + a 5-formylcytosine in DNA <=> DNA-containing-a-Apyrimidinic-Sites + 5-formylcytosine (rxn59534)
phosphate arsenosugar (cpd46523): formula C13H27AsO12P, charge -1, mass 481.244; SMILES C[As](C)(=O)C[C@H]1O[C@@H](OCC(O)COP(=O)([O-])OCC(O)CO)[C@H](O)[C@@H]1O; InChIKey QZSGXTWOHIPKTE-HRVWJWOWSA-M; MetaCyc CPD-23522
5'-deoxy-5'-dimethylarsinoyl-adenosine (cpd46524): formula C12H18AsN5O4, charge 0, mass 371.227; SMILES C[As](C)(=O)C[C@H]1O[C@@H](n2cnc3c(N)ncnc32)[C@H](O)[C@@H]1O; InChIKey XYMACCGOWRMDES-WOUKDFQISA-N; synonyms 5'-dimethylarsinoyladenosine; DDMAA; MetaCyc CPD-23519; reaction: S-Adenosyl-L-methionine + DMAIII <=> L-Methionine + H+ + 5'-deoxy-5'-dimethylarsinoyl-adenosine (rxn59874)
sulfate arsenosugar (cpd46525): formula C10H20AsO10S, charge -1, mass 407.244; SMILES C[As](C)(=O)C[C@H]1O[C@@H](OCC(O)COS(=O)(=O)[O-])[C@H](O)[C@@H]1O; InChIKey BBSLTVOTACJCSV-BHRXDNSCSA-M; MetaCyc CPD-23523
glycerol arsenosugar (cpd46526): formula C10H21AsO7, charge 0, mass 328.193; SMILES C[As](C)(=O)C[C@H]1O[C@@H](OCC(O)CO)[C@H](O)[C@@H]1O; InChIKey GPGHDFGTUWSQOQ-BHRXDNSCSA-N; MetaCyc CPD-23520
hydroxyl arsenosugar (cpd46527): formula C7H15AsO5, charge 0, mass 254.114; SMILES C[As](C)(=O)C[C@H]1O[C@@H](O)[C@H](O)[C@@H]1O; InChIKey VJCGUFARRWFBDG-DBRKOABJSA-N; MetaCyc CPD-23524
sulfonate arsenosugar (cpd46528): formula C10H20AsO9S, charge -1, mass 391.244; SMILES C[As](C)(=O)C[C@H]1O[C@@H](OCC(O)CS(=O)(=O)[O-])[C@H](O)[C@@H]1O; InChIKey KSWXPPREIUKIQL-BHRXDNSCSA-M; MetaCyc CPD-23521
diethylarsine (cpd46529): formula C4H11As, charge 0, mass 134.052; SMILES CC[AsH]CC; InChIKey UETQTDFFVOJVKY-UHFFFAOYSA-N; MetaCyc CPD-24328
methylarsane (cpd46530): formula CH5As, charge 0, mass 91.972; SMILES C[AsH2]; InChIKey IDDBICIFODFKQO-UHFFFAOYSA-N; synonyms methylarsine; monomethylarsane; monomethylarsine; MetaCyc CPD-24329
dimethylarsane (cpd46531): formula C2H7As, charge 0, mass 105.999; SMILES C[AsH]C; InChIKey HBNBMOGARBJBHS-UHFFFAOYSA-N; synonyms dimethylarsin; MetaCyc CPD-24322
sibirosamine (cpd46532): formula C8H18NO4, charge 1, mass 192.234; SMILES C[NH2+][C@H]1[C@H](C)OC(O)[C@H](O)[C@]1(C)O; InChIKey GVACBANLCHJKNH-GOJLPFQISA-O; synonyms 4-(methyl)amino-4-deoxy-3-methyl-beta-L-rhamnose; MetaCyc CPD-25725
ginkgotoxin (cpd46533): formula C9H13NO3, charge 0, mass 183.207; SMILES COCc1c(CO)cnc(C)c1O; InChIKey SVINQHQHARVZFF-UHFFFAOYSA-N; synonyms 4'-O-methylpyridoxine; MetaCyc CPD-22422; reaction: S-Adenosyl-L-methionine + Pyridoxol <=> S-Adenosyl-homocysteine + H+ + ginkgotoxin (rxn57643)
monomethylmonothioarsinic acid (cpd46534): formula CH4AsO2S, charge -1, mass 156.031; SMILES C[As]([O-])(O)=S; InChIKey KNBCPBZYVCUDOM-UHFFFAOYSA-M; synonyms MMMTAV; MetaCyc CPD-24404
5-carboxycytosine (cpd46535): formula C5H4N3O3, charge -1, mass 154.105; SMILES Nc1[nH]c(=O)ncc1C(=O)[O-]; InChIKey BLQMCTXZEMGOJM-UHFFFAOYSA-M; MetaCyc CPD-25768; reaction: H2O + a 5-carboxycytosine in DNA <=> DNA-containing-a-Apyrimidinic-Sites + 5-carboxycytosine (rxn57907)
4-(N-(S-glutathionylacetyl)amino) phenylarsonous acid (cpd46536): formula C18H24AsN4O9S, charge -1, mass 547.391; SMILES [NH3+][C@@H](CCC(=O)N[C@@H](CSCC(=O)Nc1ccc([As](O)O)cc1)C(=O)NCC(=O)[O-])C(=O)[O-]; InChIKey ADJQAKCDADMLPP-STQMWFEESA-M; synonyms GSAO; MetaCyc CPD-24389; reaction: H2O + 4-(N-(S-glutathionylacetyl)amino) phenylarsonous acid <=> L-Glutamate + 4-(N-(S-cysteinylglycylacetyl)amino) phenylarsonous acid (rxn58970)
dimethylarsino-glutathione (cpd46538): formula C12H21AsN3O6S, charge -1, mass 410.296; SMILES C[As](C)SC[C@H](NC(=O)CC[C@H]([NH3+])C(=O)[O-])C(=O)NCC(=O)[O-]; InChIKey JGDXFQORBMPJGR-YUMQZZPRSA-M; synonyms (2S)-2-amino-5-[[(2R)-1-(carboxymethylamino)-3-(dimethylarsinothio)-1-oxopropan-2-yl]amino]-5-oxopentanoate; DMAGIII; L-gamma-glutamyl-S-(dimethylarsino)-L-cysteinyl-glycine; UNII-9XX54M675G; ZIO-101; darinaparsin; zinapar; MetaCyc CPD-24324; reaction: GSH + DMAIII => H2O + dimethylarsino-glutathione (rxn57144)
monomethyldithioarsinic acid (cpd46539): formula CH4AsOS2, charge -1, mass 171.084; SMILES C[As](O)(=S)[S-]; InChIKey ZPYHYKPZOQUTDS-UHFFFAOYSA-M; synonyms MMDTAV; MetaCyc CPD-24405
dimethylmonothioarsinic acid (cpd46542): formula C2H6AsOS, charge -1, mass 154.058; SMILES C[As](C)([O-])=S; InChIKey YBGVNEGTAKTTKS-UHFFFAOYSA-M; synonyms DMMTAV; MetaCyc CPD-24325; reaction: H+ + H2S + Cacodylate => H2O + dimethylmonothioarsinic acid (rxn60080)
4-(N-(S-cysteinylacetyl)amino)phenylarsonous acid (cpd46543): formula C11H15AsN2O5S, charge 0, mass 362.232; SMILES [NH3+][C@@H](CSCC(=O)Nc1ccc([As](O)O)cc1)C(=O)[O-]; InChIKey FZZXKAZJOUGEMT-VIFPVBQESA-N; synonyms CAO; MetaCyc CPD-24392; reaction: H2O + 4-(N-(S-cysteinylglycylacetyl)amino) phenylarsonous acid <=> Glycine + 4-(N-(S-cysteinylacetyl)amino)phenylarsonous acid (rxn59929)